Mechanisms regulating ROS in LSCs
Extinguishing The Embers: Targeting AML Metabolism. Rachel Culp-Hill, et al. Trends Mol Med. ;27(4):332-344. PMC8005405, F2

Leukemic stem cells (LSCs) display several mechanisms that function to maintain low levels of reactive oxygen species (ROS). LSCs reside in the hypoxic bone marrow niche, limiting oxidative stress. Hypoxia-inducible factors (HIFs), essential to the cellular response to hypoxia, are activated even in normoxia in LSCs and niche factors such as thrombopoietin (TPO) and stem cell factor (SCF) promote HIF stabilization. FOXO transcription factors also maintain low ROS levels by regulating mitochondrial expression of superoxide dismutase (SOD2) and glutamine synthetase. Glutamine, along with cysteine, is critical to the production of glutathione, which scavenges free radicals and other ROS. FOXO TFs are also required for autophagy and mitophagy, which mitigates oxidative stress through removal of toxic proteins and damaged mitochondria. AMP kinase (AMPK), which upregulates mitochondrial fission regulator FIS1 and therefore mitophagy, is intrinsically activated in LSCs. The PML-PPARδ-FAO pathway, upregulated in LSCs, also promotes mitophagy.

Text mining of the figure suggests these Homo sapiens genes: TPO, FIS1, SOD2
Text mining of the figure suggests these Mus musculus genes: Tpo, Fis1, Sod2
